TfuA protein
KEGG ortholog K24410
Symbol: tfuA

Functional classification:
  KEGG Orthology (KO) > Not Included in Pathway or Brite > Unclassified: metabolism > Others

Cross-references:
  COG: COG3482

References:
  Mahanta N et al. Enzymatic reconstitution of ribosomal peptide backbone thioamidation. Proc Natl Acad Sci U S A 115:3030-3035 (2018) PMID:29507203
